A KEGG ortholog group

Functional classification:
- KEGG Orthology (KO) > Brite Hierarchies > Protein families: signaling and cellular processes > Prokaryotic defense system
- Prokaryotic defense system > CRISPR-Cas system > Type I CRISPR-Cas system > Subtype I-B factors

This ortholog is CRISPR-associated protein Csh2.
KEGG ortholog K19115
Symbol: csh2

Cross-references:
- COG: COG3649

References:
- Haft DH et al. A guild of 45 CRISPR-associated (Cas) protein families and multiple CRISPR/Cas subtypes exist in prokaryotic genomes. PLoS Comput Biol 1:e60 (2005) doi:10.1371/journal.pcbi.0010060
